Compound: Meteloidine
KEGG compound C10861

Properties:
Formula: C13H21NO4
Exact mass: 255.1471
Mol weight: 255.31

Classification:
Phytochemical compounds > Alkaloids > Alkaloids derived from ornithine > Tropane alkaloids

Cross-references:
CAS: 526-13-6
PubChem: 13044
ChEBI: 182398 6800
KNApSAcK: C00002296
J-GLOBAL: J10.337C
